Reaction: CREB-MONOMER + PHOSPHO-CREC = CREC-MONOMER + PHOSPHO-CREB
Not balanced or not checked.
Compounds:
- CREB-MONOMER (MNXM507200; seedM:cpd29185)
- PHOSPHO-CREC (MNXM680523; seedM:cpd29499)
- CREC-MONOMER (MNXM507202; seedM:cpd29187)
- PHOSPHO-CREB (MNXM680522; seedM:cpd29498)

The same reaction in each source database:
- ModelSEED: CREB-MONOMER + PHOSPHO-CREC = CREC-MONOMER + PHOSPHO-CREB

Names: CREB-RXN.c

Source identifiers: ModelSEED rxn27769
MetaNetX MNXR178135
